A human gene variant entry

[Variations]
- mutations; OmimVar: 138090

[Networks]
- Steroid hormone biosynthesis (nt06019)

[Diseases]
- Cortisone reductase deficiency (H01111)

Name of this variant: H6PD mutation
KEGG variant 9563v1, Homo sapiens
Type: Loss of function
Gene: H6PD  hexose-6-phosphate dehydrogenase/glucose 1-dehydrogenase

[References]
- Senesi S et al. Hexose-6-phosphate dehydrogenase in the endoplasmic reticulum. Biol Chem 391:1-8 (2010) doi:10.1515/BC.2009.146
- Draper N et al. Mutations in the genes encoding 11beta-hydroxysteroid dehydrogenase type 1 and hexose-6-phosphate dehydrogenase interact to cause cortisone reductase deficiency. Nat Genet 34:434-9 (2003) doi:10.1038/ng1214
- Lavery GG et al. Steroid biomarkers and genetic studies reveal inactivating mutations in hexose-6-phosphate dehydrogenase in patients with cortisone reductase deficiency. J Clin Endocrinol Metab 93:3827-32 (2008) doi:10.1210/jc.2008-0743
- Lawson AJ et al. Cortisone-reductase deficiency associated with heterozygous mutations in 11beta-hydroxysteroid dehydrogenase type 1. Proc Natl Acad Sci U S A 108:4111-6 (2011) doi:10.1073/pnas.1014934108
